rhamanosyl-N-acetylglucosamyl-undecaprenyl diphosphate (cpd15562) in ModelSEED biochemistry

formula C69H113NO16P2, charge -2, mass 1273.0; SMILES CC(=O)NC1C(OP(=O)([O-])OP(=O)([O-])OC/C=C(\C)CC/C=C(\C)CC/C=C(\C)CC/C=C(\C)CC/C=C(\C)CC/C=C(\C)CC/C=C(\C)CC/C=C(\C)CC/C=C(\C)CC/C=C(\C)CCC=C(C)C)OC(CO)C(O)C1OC1OC(C)C(O)C(O)C1O; InChIKey ORYXFVQODWYDMG-JXWMOMLFSA-L

MetaCyc CPD0-2289; BiGG ragund

Formed in:
- Undecaprenyl diphospho N-acetyl-glucosamine + dTDP-rhamnose <=> H+ + dTDP + rhamanosyl-N-acetylglucosamyl-undecaprenyl diphosphate (rxn10707)
Consumed in:
- Acetyl-CoA + rhamanosyl-N-acetylglucosamyl-undecaprenyl diphosphate <=> CoA + O-acetyl-rhamanosyl-N-acetylglucosamyl-undecaprenyl diphosphate (rxn09025)
- H2O + 30 UDP-D-galacto-1,4-furanose + rhamanosyl-N-acetylglucosamyl-undecaprenyl diphosphate <=> 30 UDP + 30 H+ + galactofuranosyl(30)-rhamanosyl-N-acetylglucosamyl-undecaprenyl diphosphate (M tb) (rxn10687)